MNXR168461: reaction in the MetaNetX namespace

Reaction: octadecanyl hexadecanoate + CoA = hexadecanoyl-CoA + octadecan-1-ol
Mass and charge balanced.
Compounds:
- octadecanyl hexadecanoate (MNXM109017; chebi:84066), C34H68O2, charge 0, SMILES CCCCCCCCCCCCCCCCCCOC(=O)CCCCCCCCCCCCCCC
- CoA (MNXM727276; chebi:57287), C21H32N7O16P3S, charge -4, SMILES CC(C)(COP(=O)([O-])OP(=O)([O-])OC[C@H]1O[C@@H](N2C=NC3=C2N=CN=C3N)[C@H](O)[C@@H]1OP(=O)([O-])[O-])[C@@H](O)C(=O)NCCC(=O)NCCS
- hexadecanoyl-CoA (MNXM1106160; chebi:57379), C37H62N7O17P3S, charge -4, SMILES CCCCCCCCCCCCCCCC(=O)SCCNC(=O)CCNC(=O)[C@H](O)C(C)(C)COP(=O)([O-])OP(=O)([O-])OC[C@H]1O[C@@H](N2C=NC3=C2N=CN=C3N)[C@H](O)[C@@H]1OP(=O)([O-])[O-]
- octadecan-1-ol (MNXM82720; chebi:32154), C18H38O, charge 0, SMILES CCCCCCCCCCCCCCCCCCO

The same reaction in each source database:
- Rhea 44120: octadecan-1-ol + hexadecanoyl-CoA = octadecyl hexadecanoate + CoA
